Pyridoxal 5'-phosphate salvage in Xanthomonas oryzae pv. oryzae (strain KACC10331 / KXO85)

Class: Cofactor metabolism

Sub-pathway: pyridoxal 5'-phosphate from pyridoxamine 5'-phosphate
Step 1 of 1: Pyridoxine/pyridoxamine 5'-phosphate oxidase, gene pdxH (XOO1245), UniProt Q5H3H2, EC 1.4.3.5
  pyridoxamine 5'-phosphate + O2 + H2O = pyridoxal 5'-phosphate + H2O2 + NH4(+) [RHEA:15817]
  pyridoxine 5'-phosphate + O2 = pyridoxal 5'-phosphate + H2O2 [RHEA:15149]
  Cofactors: FMN
  Evidence for the pathway: by sequence model

Sub-pathway: pyridoxal 5'-phosphate from pyridoxine 5'-phosphate
Step 1 of 1: Pyridoxine/pyridoxamine 5'-phosphate oxidase, gene pdxH (XOO1245), UniProt Q5H3H2, EC 1.4.3.5
  pyridoxamine 5'-phosphate + O2 + H2O = pyridoxal 5'-phosphate + H2O2 + NH4(+) [RHEA:15817]
  pyridoxine 5'-phosphate + O2 = pyridoxal 5'-phosphate + H2O2 [RHEA:15149]
  Cofactors: FMN
  Evidence for the pathway: by sequence model
